Curated chemical-gene interactions, Comparative Toxicogenomics Database
Organism: Ovis aries

The compound results in increased expression of mRNA:
- HSD11B2, NR3C1, UCP2 (PMID 15961419)

The compound results in decreased expression of mRNA:
- HSD11B1 (PMID 15961419)

Interactions in context:
- the compound promotes the reaction [LHB protein results in increased secretion of Cyclic AMP] (PMID 21798688)
- the compound promotes the reaction [LHB protein results in increased secretion of Progesterone] (PMID 21798688)

Compound: Triiodothyronine (MeSH D014284)
